Metabolic changes triggered by ischemic insult and possible evolutions of the injury with the crosstalk between chemokines
Corrigendum to “Chemokines and Heart Disease: A Network Connecting Cardiovascular Biology to Immune and Autonomic Nervous Systems”. Veronica Dusi, et al. Mediators Inflamm. 2018;2018:4128049. PMC5818965, Figure 1

Metabolic changes triggered by ischemic insult and possible evolutions of the injury with the crosstalk between chemokines. The pH decrease, provoked by ischemia, is the event turning on the process. The cell membrane is damaged and debris activates the classic complement pathway in the infarcted myocardium. ROS, adenosine, and complement activate mast cells to produce TNF and histamine, leading to leukocyte recruitment from the vessels. Depending on the presence or the absence of reperfusion, there is a different crosstalk between chemokines aimed at restoring the balance. Dysregulated or exaggerated responses may actually lead to a progression of the disease (see text for details, chemokines in red).

Automatic matches of the figure's words to Homo sapiens gene names (unchecked): TNF, CCL2, CCL1, CXCL2, CCL5, CXCL3, XCL2
